AMP biosynthesis via de novo pathway in Levilactobacillus brevis (strain ATCC 367 / BCRC 12310 / CIP 105137 / JCM 1170 / LMG 11437 / NCIMB 947 / NCTC 947) (Lactobacillus brevis)

Class: Purine metabolism

Sub-pathway: AMP from IMP
Step 1 of 2: Adenylosuccinate synthetase, gene purA (LVIS_0227), UniProt Q03TS9, EC 6.3.4.4
  IMP + L-aspartate + GTP = N(6)-(1,2-dicarboxyethyl)-AMP + GDP + phosphate + 2 H(+) [RHEA:15753]
  Cofactors: Mg(2+)
  Location: Cytoplasm
  Function: Plays an important role in the de novo pathway of purine nucleotide biosynthesis. Catalyzes the first committed step in the biosynthesis of AMP from IMP.
  Evidence for the pathway: by sequence model
